Relations of Homo sapiens TEX9 in Comparative Toxicogenomics Database, through Pathway Commons
Gene-to-gene relations here were derived automatically, often by joining two papers through a shared chemical. They need not mean that one gene acts on the other.

TEX9 has its expression controlled by NOG [PMID 27188386].
TEX9 is affected by BKM120 [PMID 36139627]; S-(1,2-dichlorovinyl)-L-cysteine [PMID 35811015]; acrylamide [PMID 28959563, 32763439]; aflatoxin B1 [PMID 20106945]; all-trans-retinoic acid [PMID 21934132]; aristolochic acid A [PMID 33212167]; arsenite(3-) [PMID 22959463]; azathioprine [PMID 22623647]; cisplatin [PMID 27392435]; clorgyline [PMID 19691856]; cyclosporin A [PMID 20106945, 25562108, 27989131]; dorsomorphin [PMID 27188386]; doxorubicin [PMID 30031762]; ethyl methanesulfonate [PMID 23649840]; formaldehyde [PMID 23649840]; lipopolysaccharide [PMID 35811015]; methyl methanesulfonate [PMID 23649840]; paracetamol [PMID 22230336]; perfluorooctane-1-sulfonic acid [PMID 27153767]; quercetin [PMID 21632981]; quinolin-8-ol [PMID 21632981]; sodium arsenite [PMID 28589171]; sotorasib [PMID 36139627]; trametinib [PMID 36139627]; valproic acid [PMID 23179753, 24383497, 24935251, 26272509, 27188386, 29154799].
TEX9 is affected by vorinostat [PMID 26272509, 27188386].